cis-3-oxooctadec-9-enoyl-coa (cpd16635) in ModelSEED biochemistry

Formed in:
- NAD + cis-3-hydroxyoctadec-9-enoyl-coa <=> NADH + cis-3-oxooctadec-9-enoyl-coa (rxn12279)
Consumed in:
- CoA + cis-3-oxooctadec-9-enoyl-coa <=> Acetyl-CoA + cis-hexadec-7-enoyl-coa (rxn12280)